Curated chemical-gene interactions, Comparative Toxicogenomics Database
Organism: Homo sapiens

The compound results in decreased expression of protein:
- TNF (PMID 20200432)

Interactions in context:
- the compound inhibits the reaction [notopterol results in decreased activity of CYP2D6 protein] (PMID 32198085)
- CYP2D6 protein results in decreased abundance of the compound (PMID 29555325)
- GSTT1 gene mutant form results in increased abundance of the compound (PMID 25420021)
- [Polyphenols co-treated with the compound co-treated with Eicosapentaenoic Acid co-treated with Docosahexaenoic Acids co-treated with Medroxyprogesterone Acetate co-treated with Celecoxib] results in decreased expression of IL6 (PMID 16702388)
- cyanidin-3-O-beta-glucopyranoside inhibits the reaction [TNF protein results in decreased abundance of the compound] (PMID 27793764)
- [Polyphenols co-treated with the compound co-treated with Eicosapentaenoic Acid co-treated with Docosahexaenoic Acids co-treated with Medroxyprogesterone Acetate co-treated with Celecoxib] results in decreased expression of TNF (PMID 16702388)
- TNF protein results in decreased abundance of the compound (PMID 27793764)

Effects on cell and tissue processes:
- Acetylcysteine inhibits the reaction [[Particulate Matter results in decreased cell redox homeostasis] which results in decreased abundance of the compound], in Neural Stem Cells, Cell Line, Tumor (PMID 27624276)
- [Cisplatin results in decreased cell redox homeostasis] which results in decreased abundance of the compound, in Kidney, HEK293 Cells (PMID 22271272)
- Emodin inhibits the reaction [[Cisplatin results in decreased cell redox homeostasis] which results in decreased abundance of the compound], in Kidney, HEK293 Cells (PMID 22271272)
- [Fatty Acids, Nonesterified results in decreased cell redox homeostasis] which results in decreased abundance of the compound, in Hepatocytes, Cell Line (PMID 24735863)
- [Fatty Acids, Nonesterified results in decreased cell redox homeostasis] which results in decreased abundance of the compound, in Hep G2 Cells (PMID 24735863)
- Fenofibrate inhibits the reaction [[Fatty Acids, Nonesterified results in decreased cell redox homeostasis] which results in decreased abundance of the compound], in Hepatocytes, Cell Line (PMID 24735863)
- Fenofibrate inhibits the reaction [[Fatty Acids, Nonesterified results in decreased cell redox homeostasis] which results in decreased abundance of the compound], in Hep G2 Cells (PMID 24735863)
- Glutathione inhibits the reaction [[Particulate Matter results in decreased cell redox homeostasis] which results in decreased abundance of the compound], in Neural Stem Cells, Cell Line, Tumor (PMID 27624276)
- hugan qingzhi inhibits the reaction [[Fatty Acids, Nonesterified results in decreased cell redox homeostasis] which results in decreased abundance of the compound], in Hepatocytes, Cell Line (PMID 24735863)
- hugan qingzhi inhibits the reaction [[Fatty Acids, Nonesterified results in decreased cell redox homeostasis] which results in decreased abundance of the compound], in Hep G2 Cells (PMID 24735863)
- [Particulate Matter results in decreased cell redox homeostasis] which results in decreased abundance of the compound, in Neural Stem Cells, Cell Line, Tumor (PMID 27624276)
- [Potassium Dichromate results in decreased cell redox homeostasis] which results in decreased abundance of the compound, in Erythrocytes (PMID 29665407)
- protocatechualdehyde inhibits the reaction [[Potassium Dichromate results in decreased cell redox homeostasis] which results in decreased abundance of the compound], in Erythrocytes (PMID 29665407)
- protocatechualdehyde inhibits the reaction [[sodium arsenite results in decreased cell redox homeostasis] which results in decreased abundance of the compound], in Erythrocytes (PMID 29732668)
- [protocatechualdehyde results in increased cell redox homeostasis] which results in increased abundance of the compound, in Erythrocytes (PMID 29732668)
- S-Adenosylmethionine inhibits the reaction [[Particulate Matter results in decreased cell redox homeostasis] which results in decreased abundance of the compound], in Neural Stem Cells, Cell Line, Tumor (PMID 27624276)
- [sodium arsenite results in decreased cell redox homeostasis] which results in decreased abundance of the compound, in Erythrocytes (PMID 29732668)
- Chalcones inhibits the reaction [[tert-Butylhydroperoxide results in decreased chemical homeostasis] which results in decreased abundance of the compound], in Serum (PMID 32289290)
- [Chalcones results in increased chemical homeostasis] which results in increased abundance of the compound, in Serum (PMID 32289290)
- [tert-Butylhydroperoxide results in decreased chemical homeostasis] which results in decreased abundance of the compound, in Serum (PMID 32289290)
- the compound inhibits the reaction [Thiostrepton affects positive regulation of apoptotic process], in Skin, Epithelial Cells, Cell Line, Tumor (PMID 22321511)
- cyanidin-3-O-beta-glucopyranoside inhibits the reaction [[Palmitic Acid results in decreased positive regulation of cellular response to oxidative stress] which results in decreased abundance of the compound], in Human Umbilical Vein Endothelial Cells (PMID 26422990)
- [cyanidin-3-O-beta-glucopyranoside results in increased positive regulation of cellular response to oxidative stress] which results in increased abundance of the compound, in Human Umbilical Vein Endothelial Cells (PMID 26422990)
- [Palmitic Acid results in decreased positive regulation of cellular response to oxidative stress] which results in decreased abundance of the compound, in Human Umbilical Vein Endothelial Cells (PMID 26422990)
- the compound inhibits the reaction [sodium arsenite affects positive regulation of endothelial cell apoptotic process], in Endothelial Cells, Cell Line (PMID 9176145)
- 1,2-Dihydroxybenzene-3,5-Disulfonic Acid Disodium Salt inhibits the reaction [[Doxorubicin affects regulation of cellular response to oxidative stress] which results in decreased abundance of the compound], in Lung, Epithelial Cells, Cell Line, Tumor (PMID 26607004)
- 1,2-Dihydroxybenzene-3,5-Disulfonic Acid Disodium Salt inhibits the reaction [[Doxorubicin affects regulation of cellular response to oxidative stress] which results in decreased abundance of the compound], in Hep G2 Cells (PMID 26607004)
- 1,2-Dihydroxybenzene-3,5-Disulfonic Acid Disodium Salt inhibits the reaction [[doxorubicin-transferrin conjugate affects regulation of cellular response to oxidative stress] which results in decreased abundance of the compound], in Lung, Epithelial Cells, Cell Line, Tumor (PMID 26607004)
- 1,2-Dihydroxybenzene-3,5-Disulfonic Acid Disodium Salt inhibits the reaction [[doxorubicin-transferrin conjugate affects regulation of cellular response to oxidative stress] which results in decreased abundance of the compound], in Hep G2 Cells (PMID 26607004)
- [Doxorubicin affects regulation of cellular response to oxidative stress] which results in decreased abundance of the compound, in Lung, Epithelial Cells, Cell Line, Tumor (PMID 26607004)
- [Doxorubicin affects regulation of cellular response to oxidative stress] which results in decreased abundance of the compound, in Hep G2 Cells (PMID 26607004)
- [doxorubicin-transferrin conjugate affects regulation of cellular response to oxidative stress] which results in decreased abundance of the compound, in Lung, Epithelial Cells, Cell Line, Tumor (PMID 26607004)
- [doxorubicin-transferrin conjugate affects regulation of cellular response to oxidative stress] which results in decreased abundance of the compound, in Hep G2 Cells (PMID 26607004)
- [Environmental Pollutants results in decreased response to redox state] which results in decreased abundance of the compound, in Semen (PMID 27592743)
- [[Opium co-treated with Lead] results in decreased response to redox state] which results in decreased abundance of the compound, in Blood (PMID 30081045)

Compound: Antioxidants (MeSH D000975)
